Reaction: 1-14:0-2-lysophosphatidylcholine + (5Z,8Z,11Z,14Z)-eicosatetraenoyl-CoA = Phosphatidylcholine(14:0/20:4(5Z,8Z,11Z,14Z)) + CoA
Not balanced or not checked.

The same reaction in each source database:
- BiGG: Coenzyme A + Phosphatidylcholine(14:0/20:4(5Z,8Z,11Z,14Z)) = C20:4-CoA + 1-14:0-2-lysophosphatidylcholine

Names: 2-lysophosphatidylcholine O-acyl transferase (14:0/20:4(5Z,8Z,11Z,14Z))

Source identifiers: BiGG LPCAT_MYRS_ARA_sn2_c
MetaNetX MNXR159286
